1-22:0-2-18:3-phosphatidylserine (cpd25243) in ModelSEED biochemistry

formula C46H83NO10P, charge -1, mass 841.0; SMILES CC/C=C\C/C=C\C/C=C\CCCCCCCC(=O)O[C@H](COC(=O)CCCCCCCCCCCCCCCCCCCCC)COP(=O)([O-])OC[C@H]([NH3+])C(=O)[O-]; InChIKey QTDUQVOOXVVTTB-PFVLMJSVSA-M

Synonyms: 1-docosanoyl-2-(9Z,12Z,15Z-octadecatrienoyl)-sn-glycero-3-phosphoserine; 22:0-18:3-PS; phosphatidyl-L-serine (1-22:0-2-18:3)

MetaCyc CPD-8406

Formed in:
- H2O [inside] + ATP [inside] + 1-22:0-2-18:3-phosphatidylserine [inside] => ADP [inside] + Phosphate [inside] + H+ [inside] + 1-22:0-2-18:3-phosphatidylserine [outside] (rxn18334, EC 3.6.3.1)
- L-Serine + 1-22:0-2-18:3-phosphatidylethanolamine <=> Aminoethanol + 1-22:0-2-18:3-phosphatidylserine (rxn23694, EC 2.7.8.29)
Consumed in:
- H+ + 1-22:0-2-18:3-phosphatidylserine => CO2 + 1-22:0-2-18:3-phosphatidylethanolamine (rxn36976, EC 4.1.1.65)